Smallbone2013 - Yeast metabolic model with modular rate law (BioModels BIOMD0000000472): Butirosin and neomycin biosynthesis
Organism: Saccharomyces cerevisiae S288C
1 reaction.
The model assigns no subsystems; reactions are grouped by the KEGG pathway of their KEGG reaction, so a group may be only a fragment of its pathway.

reaction | equation | compartment | EC | gene rule | PMID
hexokinase (D-glucose:ATP) | ATP + D-glucose <-> ADP + D-glucose 6-phosphate | cell | - | - | -